Aescine (DCF)
KEGG drug D07912
Also called: Escin; Reparil (TN)

## Properties
Formula: C55H86O24
Exact mass: 1130.5509
Mol weight: 1131.25
Source: Aesculus hippocastanum

## Efficacy
Vascular protectant

## Comment
Drug acting on the complex of varicose symptoms
Same as: C08921

## Cross-references
CAS: 6805-41-0
PubChem: 96024608
LigandBox: D07912
